ADAT2 (Homo sapiens): relations recorded in Comparative Toxicogenomics Database
This database curates links between chemicals and genes. Its gene-to-gene pairs are inferred by rule, often only because both genes are linked to the same chemical, so the cited papers may not show a direct effect.

ADAT2 has its expression controlled by NOG [PMID 27188386].
ADAT2 has its state changed by OGA.
ADAT2 is affected by 17beta-estradiol [PMID 31614463]; 2,3,7,8-tetrachlorodibenzodioxine [PMID 20106945, 21570461, 21632981, 22574217, 24680724]; CGP 52608 [PMID 28238834]; Lactic Acid [PMID 30851411]; N(alpha)-methyl-L-tryptophan [PMID 31054353]; Resveratrol [PMID 23557933]; Vincristine [PMID 23649840]; all-trans-retinoic acid [PMID 23724009, 33167477]; benzo[a]pyrene diol epoxide I [PMID 26238291]; butanal [PMID 26079696]; cobalt dichloride [PMID 19320972]; copper(II) sulfate [PMID 19549813]; cyclosporin A [PMID 25562108]; dorsomorphin [PMID 27188386]; enzyme inhibitor [PMID 23301498]; ethyl methanesulfonate [PMID 23649840]; formaldehyde [PMID 20655997, 23649840]; methyl methanesulfonate [PMID 23649840]; methylmercury chloride [PMID 28001369]; methylparaben [PMID 31745603]; phenobarbital [PMID 19159669]; phenylmercury acetate [PMID 26272509, 27188386]; trichostatin A [PMID 28542535]; urethane [PMID 28818685]; valproic acid [PMID 23179753, 24935251, 25979313, 28001369].
ADAT2 is in a complex with RORA.